Kinetic measurements of one enzymatic reaction
Leishmania major: 6,7-dihydropteridine reductase (EC 1.5.1.34). Source: Dissecting the metabolic roles of pteridine reductase 1 in Trypanosoma brucei and Leishmania major (PMID 21239486).
  - forward direction; rate law Michaelis-Menten; recombinant; pH 7.4, 25 °C; concentration(Quinonoid 7,8-dihydropterin) 8e-07 to 0.0001 M, kcat 16.2 s^-1, Km(Quinonoid 7,8-dihydropterin) 4.12e-06 ± 4.4e-07 M, kcat/Km(Quinonoid 7,8-dihydropterin) 3.9e+06 M^-1 s^-1, concentration(NADH) 5e-05 M, concentration(unknown compound) 2e-09 M

Reaction: NADH + H+ + Quinonoid 7,8-dihydropterin <-> NAD+ + Tetrahydropterin (SABIO-RK)